SGCZ (sarcoglycan, zeta)
Signalling relations curated in SPIKE. Organism: Homo sapiens.

Member of: Sarcoglycan complex  (complex)